Pathway figure: Suppressive role of MIR143‐3p in rat sarcoma (RAS) signaling pathway
Paper: Effects of MIR143 on rat sarcoma signaling networks in solid tumors: A brief overview. Yoshihisa Tokumaru, et al. Cancer Sci. 2020 Apr;111(4):1076-1083. PMC7156858, F2
Automatic matches of the figure's words to Homo sapiens gene names (unchecked): EGFR, NRAS, HRAS, KRAS, NF1, MTOR

Caption: The suppressive role of MIR143‐3p in rat sarcoma (RAS) signaling pathway. MIR143‐3p targets RAS, AKT, ERK and Musashi2 and exhibits synergic effect with EGFR inhibitor. In addition, the schema demonstrates “positive circuit” of KRAS expression
